Organism: Drosophila melanogaster

Components:
1. Act5C (Actin-5C, UniProt P10987)
2. pho (Polycomb protein PHO, UniProt Q8ST83)
3. rept (RuvB-like helicase 2, UniProt Q9V3K3)
4. Ino80 (Chromatin-remodeling ATPase INO80, UniProt Q9VDY1)
5. Arp5 (Actin-related protein 5, UniProt Q9VEC3)
6. pont (RuvB-like helicase 1, UniProt Q9VH07)
7. Arp8 (Actin-related protein 8, UniProt Q9VX09)
8. Rcd5 (UniProt Q9VZJ3)

EC: 3.6.4
Rhea reactions: RHEA:13065
Evidence: biological system reconstruction evidence based on inference from background scientific knowledge used in manual assertion (ECO:0005547)
References: PMID 16618800, PMID 19424290

Complex: INO80 chromatin remodeling complex
Complex Portal accession: CPX-2693

ATP-dependent nucleosome remodeling complex which slides mononucleosomes to a central position on a DNA template while tightly organizing nucleosomes within arrays. Functions in maintaining genome stability and removes H2AZ from nucleosomes. May play a largely repressive role in gene transcription, blocking H3K79 methylation and restricting transcription to gene units in euchromatin and away from silent regions, such as heterochromatin. Activates the expression of pluripotency factors by facilitating the recruitment of Mediator and Pol II at their promoters. Required for fork maintenance and progression in stalled replication forks. It is recruited to DNA damage sites.

Gene Ontology: nucleus (GO:0005634); ATP-dependent activity, acting on DNA (GO:0008094); ATP-dependent chromatin remodeler activity (GO:0140658); chromatin remodeling (GO:0006338); Ino80 complex (GO:0031011)